# The Uncharacterized 6 TMS Myxobacterial Protein (MyxoTM) Family (TC 9.B.246)

Transporter Classification Database family. Class 9: Incompletely Characterized Transport Systems; subclass 9.B: Putative transport proteins.

9.b.246. The Uncharacterized 6 TMS Myxobacterial Protein (MyxoTM) Family

This small uncharacterized family includes members that seem to be only found in Myxobacteria. They are about 230 - 240 aas in length and have 6 TMSs.